Myristoleic acid
KEGG compound C08322
Also called: (9Z)-Tetradecenoic acid; 9-Tetradecenoic acid; (Z)-Tetradec-9-enoic acid

## Properties
* Formula: C14H26O2
* Exact mass: 226.1933
* Mol weight: 226.35

## Classification
* Lipids > FA  Fatty acyls > FA01 Fatty Acids and Conjugates > FA0103 Unsaturated fatty acids > Monounsaturated fatty acids
* Phytochemical compounds > Fatty acids related compounds > Fatty acids > Unsaturated fatty acids

## Cross-references
* CAS: 544-64-9
* PubChem: 10520
* ChEBI: 27781
* LIPIDMAPS: LMFA01030051
* KNApSAcK: C00001229
* PDB-CCD: MYZ[PDBj]
* J-GLOBAL: J11.362J
